Regulator: L3MBTL4 (L3MBTL histone methyl-lysine binding protein 4)
Species: Homo sapiens
Database: CollecTRI2
Regulator class: DNA-binding transcription factor
Content: signed links from curated resources and from text mining of abstracts (ExTRI2); counts in brackets are statements of an increase or a decrease

Activated targets (1):
- MMP3 (matrix metallopeptidase 3): ExTRI2 (2 up, 0 down); PMID 37678876
